Type: synthetic organic, approved drug

Targets:
1. mitogen-activated protein kinase kinase 1 [MAP2K1] (allosteric modulator, negative; pIC50 7.9; human)
2. mitogen-activated protein kinase kinase 2 [MAP2K2] (allosteric modulator, negative; pIC50 7.9; human)

Ligand: binimetinib